1) BMPs activates the SMAD pathway, which increases inflammatory cytokines VEGF, tumor necrosis factor alpha (TNFA), and Interleukin-6 (IL-6)
Treatment
of Bone Defects and Nonunion via Novel Delivery
Mechanisms, Growth Factors, and Stem Cells: A Review. Quinn
T. Ehlen, et al. ACS Biomater Sci Eng. 2024 Dec 09;10(12). PMC11632667, F3

1) BMPs activates the SMAD pathway, which increases inflammatory cytokines VEGF, tumor necrosis factor alpha (TNF-α), and Interleukin-6 (IL-6).104 2) BMPs recruit mesenchymal stem cells (MSCs), which are differentiated into osteoblasts and chondrocytes, leading to increased endochondral ossification.105 3) BMPs induce the nuclear factor kappa-light-chain-enhancer of activated B cells (NF-κB) pathway, which increases receptor activator of nuclear factor-κB ligand (RANKL) and stimulates osteoclast activation.106 4) BMPs induce the peroxisome proliferator-activated receptor gamma (PPARγ) signaling pathway, which increases adipogenesis and fat deposition.107 Schematic generated on Biorender.com

Automatic matches of the figure's words to Homo sapiens gene names (unchecked): SMAD4, SMAD1, SMAD5, SMAD6, MSC
